Food Coloring Agents
Bos taurus, Comparative Toxicogenomics Database, MeSH D005505

Food Coloring Agents binds to protein:
- ALB (PMID 38176484)
